Heterotrimeric GPCR signaling pathway (through_G alpha s_ACs_PKA_BRaf_and_ERKcascade)(canonical) ( GPCR signaling (G alpha s, PKA and ERK) ) (part 10 of 13)
Source: INOH, through Pathway Commons. Organism: Homo sapiens.
Pathway Commons derived these pairs by rule from the database's reactions. Any PMIDs belong to those reactions, and may not test the pair. Where INOH names a whole class, such as kinases, every member is listed, tested or not.

Relations between its molecules:
Found in complexes with one another: FZD9, GIP [PMID 14734786].
Found in complexes with one another: FZD9, GNRH1 [PMID 14734786].
Found in complexes with one another: FZD9, GRP [PMID 14734786].
Found in complexes with one another: FZD9, HBEGF [PMID 14734786].
Found in complexes with one another: FZD9, HGF [PMID 14734786].
Found in complexes with one another: FZD9, IFNA1 [PMID 14734786].
Found in complexes with one another: FZD9, IFNA10 [PMID 14734786].
Found in complexes with one another: FZD9, IFNA13 [PMID 14734786].
Found in complexes with one another: FZD9, IFNA14 [PMID 14734786].
Found in complexes with one another: FZD9, IFNA16 [PMID 14734786].
Found in complexes with one another: FZD9, IFNA17 [PMID 14734786].
Found in complexes with one another: FZD9, IFNA2 [PMID 14734786].
Found in complexes with one another: FZD9, IFNA21 [PMID 14734786].
Found in complexes with one another: FZD9, IFNA4 [PMID 14734786].
Found in complexes with one another: FZD9, IFNA5 [PMID 14734786].
Found in complexes with one another: FZD9, IFNA6 [PMID 14734786].
Found in complexes with one another: FZD9, IFNA7 [PMID 14734786].
Found in complexes with one another: FZD9, IFNA8 [PMID 14734786].
Found in complexes with one another: FZD9, IFNB1 [PMID 14734786].
Found in complexes with one another: FZD9, IFNG [PMID 14734786].
Found in complexes with one another: FZD9, IFNW1 [PMID 14734786].
Found in complexes with one another: FZD9, IGF1 [PMID 14734786].
Found in complexes with one another: FZD9, IGF2 [PMID 14734786].
Found in complexes with one another: FZD9, IHH [PMID 14734786].
Found in complexes with one another: FZD9, IL10 [PMID 14734786].
Found in complexes with one another: FZD9, IL11 [PMID 14734786].
Found in complexes with one another: FZD9, IL12A [PMID 14734786].
Found in complexes with one another: FZD9, IL12B [PMID 14734786].
Found in complexes with one another: FZD9, IL13 [PMID 14734786].
Found in complexes with one another: FZD9, IL15 [PMID 14734786].
Found in complexes with one another: FZD9, IL16 [PMID 14734786].
Found in complexes with one another: FZD9, IL17A [PMID 14734786].
Found in complexes with one another: FZD9, IL18 [PMID 14734786].
Found in complexes with one another: FZD9, IL1A [PMID 14734786].
Found in complexes with one another: FZD9, IL1B [PMID 14734786].
Found in complexes with one another: FZD9, IL3 [PMID 14734786].
Found in complexes with one another: FZD9, IL4 [PMID 14734786].
Found in complexes with one another: FZD9, IL5 [PMID 14734786].
Found in complexes with one another: FZD9, IL6 [PMID 14734786].
Found in complexes with one another: FZD9, IL7 [PMID 14734786].
Found in complexes with one another: FZD9, IL9 [PMID 14734786].
Found in complexes with one another: FZD9, INHA [PMID 14734786].
Found in complexes with one another: FZD9, INHBA [PMID 14734786].
Found in complexes with one another: FZD9, INHBB [PMID 14734786].
Found in complexes with one another: FZD9, INHBC [PMID 14734786].
Found in complexes with one another: FZD9, INHBE [PMID 14734786].
Found in complexes with one another: FZD9, INS [PMID 14734786].
Found in complexes with one another: FZD9, JAG1 [PMID 14734786].
Found in complexes with one another: FZD9, JAG2 [PMID 14734786].
Found in complexes with one another: FZD9, KITLG [PMID 14734786].
Found in complexes with one another: FZD9, KNG1 [PMID 14734786].
Found in complexes with one another: FZD9, LEP [PMID 14734786].
Found in complexes with one another: FZD9, LHB [PMID 14734786].
Found in complexes with one another: FZD9, LIF [PMID 14734786].
Found in complexes with one another: FZD9, LTA [PMID 14734786].
Found in complexes with one another: FZD9, MLN [PMID 14734786].
Found in complexes with one another: FZD9, MSTN [PMID 14734786].
Found in complexes with one another: FZD9, NDP [PMID 14734786].
Found in complexes with one another: FZD9, NGF [PMID 14734786].
Found in complexes with one another: FZD9, NODAL [PMID 14734786].
Found in complexes with one another: FZD9, NPPA [PMID 14734786].
Found in complexes with one another: FZD9, NPY [PMID 14734786].
Found in complexes with one another: FZD9, NRG1 [PMID 14734786].
Found in complexes with one another: FZD9, NRG2 [PMID 14734786].
Found in complexes with one another: FZD9, NRG3 [PMID 14734786].
Found in complexes with one another: FZD9, NRG4 [PMID 14734786].
Found in complexes with one another: FZD9, NTF3 [PMID 14734786].
Found in complexes with one another: FZD9, NTF4 [PMID 14734786].
Found in complexes with one another: FZD9, OXT [PMID 14734786].
Found in complexes with one another: FZD9, PDGFA [PMID 14734786].
Found in complexes with one another: FZD9, PDGFB [PMID 14734786].
Found in complexes with one another: FZD9, POMC [PMID 14734786].
Found in complexes with one another: FZD9, PPY [PMID 14734786].
Found in complexes with one another: FZD9, PRL [PMID 14734786].
Found in complexes with one another: FZD9, PRLH [PMID 14734786].
Found in complexes with one another: FZD9, PYY [PMID 14734786].
Found in complexes with one another: FZD9, SCT [PMID 14734786].
Found in complexes with one another: FZD9, SHH [PMID 14734786].
Found in complexes with one another: FZD9, SST [PMID 14734786].
Found in complexes with one another: FZD9, TAC1 [PMID 14734786].
Found in complexes with one another: FZD9, TAC3 [PMID 14734786].
Found in complexes with one another: FZD9, TGFA [PMID 14734786].
Found in complexes with one another: FZD9, TGFB1 [PMID 14734786].
Found in complexes with one another: FZD9, TGFB2 [PMID 14734786].
Found in complexes with one another: FZD9, TGFB3 [PMID 14734786].
Found in complexes with one another: FZD9, THPO [PMID 14734786].
Found in complexes with one another: FZD9, TNF [PMID 14734786].
Found in complexes with one another: FZD9, TNFSF10 [PMID 14734786].
Found in complexes with one another: FZD9, TRH [PMID 14734786].
Found in complexes with one another: FZD9, TSHB [PMID 14734786].
Found in complexes with one another: FZD9, TXLNA [PMID 14734786].
Found in complexes with one another: FZD9, VEGFA [PMID 14734786].
Found in complexes with one another: FZD9, VEGFB [PMID 14734786].
Found in complexes with one another: FZD9, VEGFC [PMID 14734786].
Found in complexes with one another: FZD9, VEGFD [PMID 14734786].
Found in complexes with one another: FZD9, VIP [PMID 14734786].
Found in complexes with one another: FZD9, WNT1 [PMID 14734786].
Found in complexes with one another: FZD9, WNT10A [PMID 14734786].
Found in complexes with one another: FZD9, WNT10B [PMID 14734786].
Found in complexes with one another: FZD9, WNT11 [PMID 14734786].
Found in complexes with one another: FZD9, WNT16 [PMID 14734786].
Found in complexes with one another: FZD9, WNT2 [PMID 14734786].
Found in complexes with one another: FZD9, WNT2B [PMID 14734786].
Found in complexes with one another: FZD9, WNT3 [PMID 14734786].
Found in complexes with one another: FZD9, WNT3A [PMID 14734786].
Found in complexes with one another: FZD9, WNT4 [PMID 14734786].
Found in complexes with one another: FZD9, WNT5A [PMID 14734786].
Found in complexes with one another: FZD9, WNT5B [PMID 14734786].
Found in complexes with one another: FZD9, WNT6 [PMID 14734786].
Found in complexes with one another: FZD9, WNT7A [PMID 14734786].
Found in complexes with one another: FZD9, WNT7B [PMID 14734786].
Found in complexes with one another: FZD9, WNT8A [PMID 14734786].
Found in complexes with one another: FZD9, WNT8B [PMID 14734786].
Found in complexes with one another: FZD9, WNT9A [PMID 14734786].
Found in complexes with one another: FZD9, WNT9B [PMID 14734786].
Found in complexes with one another: GNAS, GNB3, GNGT2, GRM1 [PMID 11672421, 14734786].
Found in complexes with one another: GNB5, GRM1 [PMID 11672421, 14734786].
Found in complexes with one another: AGT, GRM1 [PMID 14734786].
Found in complexes with one another: AREG, GRM1 [PMID 14734786].
Found in complexes with one another: AVP, GRM1 [PMID 14734786].
Found in complexes with one another: BDNF, GRM1 [PMID 14734786].
Found in complexes with one another: BMP10, GRM1 [PMID 14734786].
Found in complexes with one another: BMP15, GRM1 [PMID 14734786].
Found in complexes with one another: BMP2, GRM1 [PMID 14734786].
Found in complexes with one another: BMP3, GRM1 [PMID 14734786].
Found in complexes with one another: BMP4, GRM1 [PMID 14734786].
Found in complexes with one another: BMP5, GRM1 [PMID 14734786].
Found in complexes with one another: BMP6, GRM1 [PMID 14734786].
Found in complexes with one another: BMP7, GRM1 [PMID 14734786].
Found in complexes with one another: BMP8B, GRM1 [PMID 14734786].
Found in complexes with one another: BTC, GRM1 [PMID 14734786].
Found in complexes with one another: CALCA, GRM1 [PMID 14734786].
Found in complexes with one another: CALCB, GRM1 [PMID 14734786].
Found in complexes with one another: CCK, GRM1 [PMID 14734786].
Found in complexes with one another: CD40LG, GRM1 [PMID 14734786].
Found in complexes with one another: CD80, GRM1 [PMID 14734786].
Found in complexes with one another: CD86, GRM1 [PMID 14734786].
Found in complexes with one another: CGA, GRM1 [PMID 14734786].
Found in complexes with one another: CRH, GRM1 [PMID 14734786].
Found in complexes with one another: CSF2, GRM1 [PMID 14734786].
Found in complexes with one another: CSF3, GRM1 [PMID 14734786].
Found in complexes with one another: CXCL8, GRM1 [PMID 14734786].
Found in complexes with one another: DBI, GRM1 [PMID 14734786].
Found in complexes with one another: DHH, GRM1 [PMID 14734786].
Found in complexes with one another: DLL1, GRM1 [PMID 14734786].
Found in complexes with one another: DLL3, GRM1 [PMID 14734786].
Found in complexes with one another: DLL4, GRM1 [PMID 14734786].
Found in complexes with one another: EDN1, GRM1 [PMID 14734786].
Found in complexes with one another: EDN2, GRM1 [PMID 14734786].
Found in complexes with one another: EDN3, GRM1 [PMID 14734786].
Found in complexes with one another: EGF, GRM1 [PMID 14734786].
Found in complexes with one another: EPO, GRM1 [PMID 14734786].
Found in complexes with one another: EREG, GRM1 [PMID 14734786].
Found in complexes with one another: FASLG, GRM1 [PMID 14734786].
Found in complexes with one another: FGF1, GRM1 [PMID 14734786].
Found in complexes with one another: FGF10, GRM1 [PMID 14734786].
Found in complexes with one another: FGF11, GRM1 [PMID 14734786].
Found in complexes with one another: FGF13, GRM1 [PMID 14734786].
Found in complexes with one another: FGF14, GRM1 [PMID 14734786].
Found in complexes with one another: FGF16, GRM1 [PMID 14734786].
Found in complexes with one another: FGF17, GRM1 [PMID 14734786].
Found in complexes with one another: FGF18, GRM1 [PMID 14734786].
Found in complexes with one another: FGF19, GRM1 [PMID 14734786].
Found in complexes with one another: FGF2, GRM1 [PMID 14734786].
Found in complexes with one another: FGF20, GRM1 [PMID 14734786].
Found in complexes with one another: FGF21, GRM1 [PMID 14734786].
Found in complexes with one another: FGF22, GRM1 [PMID 14734786].
Found in complexes with one another: FGF23, GRM1 [PMID 14734786].
Found in complexes with one another: FGF3, GRM1 [PMID 14734786].
Found in complexes with one another: FGF4, GRM1 [PMID 14734786].
Found in complexes with one another: FGF5, GRM1 [PMID 14734786].
Found in complexes with one another: FGF6, GRM1 [PMID 14734786].
Found in complexes with one another: FGF7, GRM1 [PMID 14734786].
Found in complexes with one another: FGF8, GRM1 [PMID 14734786].
Found in complexes with one another: FGF9, GRM1 [PMID 14734786].
Found in complexes with one another: FSHB, GRM1 [PMID 14734786].
Found in complexes with one another: GAL, GRM1 [PMID 14734786].
Found in complexes with one another: GAST, GRM1 [PMID 14734786].
Found in complexes with one another: GCG, GRM1 [PMID 14734786].
Found in complexes with one another: GDF10, GRM1 [PMID 14734786].
Found in complexes with one another: GDF11, GRM1 [PMID 14734786].
Found in complexes with one another: GDF2, GRM1 [PMID 14734786].
Found in complexes with one another: GDF3, GRM1 [PMID 14734786].
Found in complexes with one another: GDF5, GRM1 [PMID 14734786].
Found in complexes with one another: GDF6, GRM1 [PMID 14734786].
Found in complexes with one another: GDF7, GRM1 [PMID 14734786].
Found in complexes with one another: GDF9, GRM1 [PMID 14734786].
Found in complexes with one another: GDNF, GRM1 [PMID 14734786].
Found in complexes with one another: GH1, GRM1 [PMID 14734786].
Found in complexes with one another: GHRH, GRM1 [PMID 14734786].
Found in complexes with one another: GIP, GRM1 [PMID 14734786].
Found in complexes with one another: GNRH1, GRM1 [PMID 14734786].
Found in complexes with one another: GRM1, GRP [PMID 14734786].
Found in complexes with one another: GRM1, HBEGF [PMID 14734786].
Found in complexes with one another: GRM1, HGF [PMID 14734786].
Found in complexes with one another: GRM1, IFNA1 [PMID 14734786].
Found in complexes with one another: GRM1, IFNA10 [PMID 14734786].
Found in complexes with one another: GRM1, IFNA13 [PMID 14734786].
Found in complexes with one another: GRM1, IFNA14 [PMID 14734786].
Found in complexes with one another: GRM1, IFNA16 [PMID 14734786].
Found in complexes with one another: GRM1, IFNA17 [PMID 14734786].
Found in complexes with one another: GRM1, IFNA2 [PMID 14734786].
Found in complexes with one another: GRM1, IFNA21 [PMID 14734786].
Found in complexes with one another: GRM1, IFNA4 [PMID 14734786].
Found in complexes with one another: GRM1, IFNA5 [PMID 14734786].
Found in complexes with one another: GRM1, IFNA6 [PMID 14734786].
Found in complexes with one another: GRM1, IFNA7 [PMID 14734786].
Found in complexes with one another: GRM1, IFNA8 [PMID 14734786].
Found in complexes with one another: GRM1, IFNB1 [PMID 14734786].
Found in complexes with one another: GRM1, IFNG [PMID 14734786].
Found in complexes with one another: GRM1, IFNW1 [PMID 14734786].
Found in complexes with one another: GRM1, IGF1 [PMID 14734786].
Found in complexes with one another: GRM1, IGF2 [PMID 14734786].
Found in complexes with one another: GRM1, IHH [PMID 14734786].
Found in complexes with one another: GRM1, IL10 [PMID 14734786].
Found in complexes with one another: GRM1, IL11 [PMID 14734786].
Found in complexes with one another: GRM1, IL12A [PMID 14734786].
Found in complexes with one another: GRM1, IL12B [PMID 14734786].
Found in complexes with one another: GRM1, IL13 [PMID 14734786].
Found in complexes with one another: GRM1, IL15 [PMID 14734786].
Found in complexes with one another: GRM1, IL16 [PMID 14734786].
Found in complexes with one another: GRM1, IL17A [PMID 14734786].
Found in complexes with one another: GRM1, IL18 [PMID 14734786].
Found in complexes with one another: GRM1, IL1A [PMID 14734786].
Found in complexes with one another: GRM1, IL1B [PMID 14734786].
Found in complexes with one another: GRM1, IL3 [PMID 14734786].
Found in complexes with one another: GRM1, IL4 [PMID 14734786].
Found in complexes with one another: GRM1, IL5 [PMID 14734786].
Found in complexes with one another: GRM1, IL6 [PMID 14734786].
Found in complexes with one another: GRM1, IL7 [PMID 14734786].
Found in complexes with one another: GRM1, IL9 [PMID 14734786].
Found in complexes with one another: GRM1, INHA [PMID 14734786].
Found in complexes with one another: GRM1, INHBA [PMID 14734786].
Found in complexes with one another: GRM1, INHBB [PMID 14734786].
Found in complexes with one another: GRM1, INHBC [PMID 14734786].
Found in complexes with one another: GRM1, INHBE [PMID 14734786].
Found in complexes with one another: GRM1, INS [PMID 14734786].
Found in complexes with one another: GRM1, JAG1 [PMID 14734786].
Found in complexes with one another: GRM1, JAG2 [PMID 14734786].
Found in complexes with one another: GRM1, KITLG [PMID 14734786].
Found in complexes with one another: GRM1, KNG1 [PMID 14734786].
Found in complexes with one another: GRM1, LEP [PMID 14734786].
Found in complexes with one another: GRM1, LHB [PMID 14734786].
Found in complexes with one another: GRM1, LIF [PMID 14734786].
Found in complexes with one another: GRM1, LTA [PMID 14734786].
Found in complexes with one another: GRM1, MLN [PMID 14734786].
Found in complexes with one another: GRM1, MSTN [PMID 14734786].
Found in complexes with one another: GRM1, NDP [PMID 14734786].
Found in complexes with one another: GRM1, NGF [PMID 14734786].
Found in complexes with one another: GRM1, NODAL [PMID 14734786].
Found in complexes with one another: GRM1, NPPA [PMID 14734786].
Found in complexes with one another: GRM1, NPY [PMID 14734786].
Found in complexes with one another: GRM1, NRG1 [PMID 14734786].
Found in complexes with one another: GRM1, NRG2 [PMID 14734786].
Found in complexes with one another: GRM1, NRG3 [PMID 14734786].
Found in complexes with one another: GRM1, NRG4 [PMID 14734786].
Found in complexes with one another: GRM1, NTF3 [PMID 14734786].
Found in complexes with one another: GRM1, NTF4 [PMID 14734786].
Found in complexes with one another: GRM1, OXT [PMID 14734786].
Found in complexes with one another: GRM1, PDGFA [PMID 14734786].
Found in complexes with one another: GRM1, PDGFB [PMID 14734786].
Found in complexes with one another: GRM1, POMC [PMID 14734786].
Found in complexes with one another: GRM1, PPY [PMID 14734786].
Found in complexes with one another: GRM1, PRL [PMID 14734786].
Found in complexes with one another: GRM1, PRLH [PMID 14734786].
Found in complexes with one another: GRM1, PYY [PMID 14734786].
Found in complexes with one another: GRM1, SCT [PMID 14734786].
Found in complexes with one another: GRM1, SHH [PMID 14734786].
Found in complexes with one another: GRM1, SST [PMID 14734786].
Found in complexes with one another: GRM1, TAC1 [PMID 14734786].
Found in complexes with one another: GRM1, TAC3 [PMID 14734786].
Found in complexes with one another: GRM1, TGFA [PMID 14734786].
Found in complexes with one another: GRM1, TGFB1 [PMID 14734786].
Found in complexes with one another: GRM1, TGFB2 [PMID 14734786].
Found in complexes with one another: GRM1, TGFB3 [PMID 14734786].
Found in complexes with one another: GRM1, THPO [PMID 14734786].
Found in complexes with one another: GRM1, TNF [PMID 14734786].
Found in complexes with one another: GRM1, TNFSF10 [PMID 14734786].
Found in complexes with one another: GRM1, TRH [PMID 14734786].
Found in complexes with one another: GRM1, TSHB [PMID 14734786].
Found in complexes with one another: GRM1, TXLNA [PMID 14734786].
Found in complexes with one another: GRM1, VEGFA [PMID 14734786].
Found in complexes with one another: GRM1, VEGFB [PMID 14734786].
Found in complexes with one another: GRM1, VEGFC [PMID 14734786].
Found in complexes with one another: GRM1, VEGFD [PMID 14734786].
Found in complexes with one another: GRM1, VIP [PMID 14734786].
Found in complexes with one another: GRM1, WNT1 [PMID 14734786].
Found in complexes with one another: GRM1, WNT10A [PMID 14734786].
Found in complexes with one another: GRM1, WNT10B [PMID 14734786].
Found in complexes with one another: GRM1, WNT11 [PMID 14734786].
Found in complexes with one another: GRM1, WNT16 [PMID 14734786].
Found in complexes with one another: GRM1, WNT2 [PMID 14734786].
Found in complexes with one another: GRM1, WNT2B [PMID 14734786].
Found in complexes with one another: GRM1, WNT3 [PMID 14734786].
Found in complexes with one another: GRM1, WNT3A [PMID 14734786].
Found in complexes with one another: GRM1, WNT4 [PMID 14734786].
Found in complexes with one another: GRM1, WNT5A [PMID 14734786].
Found in complexes with one another: GRM1, WNT5B [PMID 14734786].
Found in complexes with one another: GRM1, WNT6 [PMID 14734786].
Found in complexes with one another: GRM1, WNT7A [PMID 14734786].
Found in complexes with one another: GRM1, WNT7B [PMID 14734786].
Found in complexes with one another: GRM1, WNT8A [PMID 14734786].
Found in complexes with one another: GRM1, WNT8B [PMID 14734786].
Found in complexes with one another: GRM1, WNT9A [PMID 14734786].
Found in complexes with one another: GRM1, WNT9B [PMID 14734786].
Found in complexes with one another: GNAS, GNB3, GNGT2, GRM2 [PMID 14734786].
Found in complexes with one another: GNB5, GRM2 [PMID 14734786].
Found in complexes with one another: AGT, GRM2 [PMID 14734786].
Found in complexes with one another: AREG, GRM2 [PMID 14734786].
Found in complexes with one another: AVP, GRM2 [PMID 14734786].
Found in complexes with one another: BDNF, GRM2 [PMID 14734786].
Found in complexes with one another: BMP10, GRM2 [PMID 14734786].
Found in complexes with one another: BMP15, GRM2 [PMID 14734786].
Found in complexes with one another: BMP2, GRM2 [PMID 14734786].
Found in complexes with one another: BMP3, GRM2 [PMID 14734786].
Found in complexes with one another: BMP4, GRM2 [PMID 14734786].
Found in complexes with one another: BMP5, GRM2 [PMID 14734786].
Found in complexes with one another: BMP6, GRM2 [PMID 14734786].
Found in complexes with one another: BMP7, GRM2 [PMID 14734786].
Found in complexes with one another: BMP8B, GRM2 [PMID 14734786].
Found in complexes with one another: BTC, GRM2 [PMID 14734786].
Found in complexes with one another: CALCA, GRM2 [PMID 14734786].
Found in complexes with one another: CALCB, GRM2 [PMID 14734786].
Found in complexes with one another: CCK, GRM2 [PMID 14734786].
Found in complexes with one another: CD40LG, GRM2 [PMID 14734786].
Found in complexes with one another: CD80, GRM2 [PMID 14734786].
Found in complexes with one another: CD86, GRM2 [PMID 14734786].
Found in complexes with one another: CGA, GRM2 [PMID 14734786].
Found in complexes with one another: CRH, GRM2 [PMID 14734786].
Found in complexes with one another: CSF2, GRM2 [PMID 14734786].
Found in complexes with one another: CSF3, GRM2 [PMID 14734786].
Found in complexes with one another: CXCL8, GRM2 [PMID 14734786].
Found in complexes with one another: DBI, GRM2 [PMID 14734786].
Found in complexes with one another: DHH, GRM2 [PMID 14734786].
Found in complexes with one another: DLL1, GRM2 [PMID 14734786].
Found in complexes with one another: DLL3, GRM2 [PMID 14734786].
Found in complexes with one another: DLL4, GRM2 [PMID 14734786].
Found in complexes with one another: EDN1, GRM2 [PMID 14734786].
Found in complexes with one another: EDN2, GRM2 [PMID 14734786].
Found in complexes with one another: EDN3, GRM2 [PMID 14734786].
Found in complexes with one another: EGF, GRM2 [PMID 14734786].
Found in complexes with one another: EPO, GRM2 [PMID 14734786].
Found in complexes with one another: EREG, GRM2 [PMID 14734786].
Found in complexes with one another: FASLG, GRM2 [PMID 14734786].
Found in complexes with one another: FGF1, GRM2 [PMID 14734786].
Found in complexes with one another: FGF10, GRM2 [PMID 14734786].
Found in complexes with one another: FGF11, GRM2 [PMID 14734786].
Found in complexes with one another: FGF13, GRM2 [PMID 14734786].
Found in complexes with one another: FGF14, GRM2 [PMID 14734786].
Found in complexes with one another: FGF16, GRM2 [PMID 14734786].
Found in complexes with one another: FGF17, GRM2 [PMID 14734786].
Found in complexes with one another: FGF18, GRM2 [PMID 14734786].
Found in complexes with one another: FGF19, GRM2 [PMID 14734786].
Found in complexes with one another: FGF2, GRM2 [PMID 14734786].
Found in complexes with one another: FGF20, GRM2 [PMID 14734786].
Found in complexes with one another: FGF21, GRM2 [PMID 14734786].
Found in complexes with one another: FGF22, GRM2 [PMID 14734786].
Found in complexes with one another: FGF23, GRM2 [PMID 14734786].
Found in complexes with one another: FGF3, GRM2 [PMID 14734786].
Found in complexes with one another: FGF4, GRM2 [PMID 14734786].
Found in complexes with one another: FGF5, GRM2 [PMID 14734786].
Found in complexes with one another: FGF6, GRM2 [PMID 14734786].
Found in complexes with one another: FGF7, GRM2 [PMID 14734786].
Found in complexes with one another: FGF8, GRM2 [PMID 14734786].
Found in complexes with one another: FGF9, GRM2 [PMID 14734786].
Found in complexes with one another: FSHB, GRM2 [PMID 14734786].
Found in complexes with one another: GAL, GRM2 [PMID 14734786].
Found in complexes with one another: GAST, GRM2 [PMID 14734786].
Found in complexes with one another: GCG, GRM2 [PMID 14734786].
Found in complexes with one another: GDF10, GRM2 [PMID 14734786].
Found in complexes with one another: GDF11, GRM2 [PMID 14734786].
Found in complexes with one another: GDF2, GRM2 [PMID 14734786].
Found in complexes with one another: GDF3, GRM2 [PMID 14734786].
Found in complexes with one another: GDF5, GRM2 [PMID 14734786].
Found in complexes with one another: GDF6, GRM2 [PMID 14734786].
Found in complexes with one another: GDF7, GRM2 [PMID 14734786].
Found in complexes with one another: GDF9, GRM2 [PMID 14734786].
Found in complexes with one another: GDNF, GRM2 [PMID 14734786].
Found in complexes with one another: GH1, GRM2 [PMID 14734786].
Found in complexes with one another: GHRH, GRM2 [PMID 14734786].
Found in complexes with one another: GIP, GRM2 [PMID 14734786].
Found in complexes with one another: GNRH1, GRM2 [PMID 14734786].
Found in complexes with one another: GRM2, GRP [PMID 14734786].
Found in complexes with one another: GRM2, HBEGF [PMID 14734786].
Found in complexes with one another: GRM2, HGF [PMID 14734786].
Found in complexes with one another: GRM2, IFNA1 [PMID 14734786].
Found in complexes with one another: GRM2, IFNA10 [PMID 14734786].
Found in complexes with one another: GRM2, IFNA13 [PMID 14734786].
Found in complexes with one another: GRM2, IFNA14 [PMID 14734786].
Found in complexes with one another: GRM2, IFNA16 [PMID 14734786].
Found in complexes with one another: GRM2, IFNA17 [PMID 14734786].
Found in complexes with one another: GRM2, IFNA2 [PMID 14734786].
Found in complexes with one another: GRM2, IFNA21 [PMID 14734786].
Found in complexes with one another: GRM2, IFNA4 [PMID 14734786].
Found in complexes with one another: GRM2, IFNA5 [PMID 14734786].
Found in complexes with one another: GRM2, IFNA6 [PMID 14734786].
Found in complexes with one another: GRM2, IFNA7 [PMID 14734786].
Found in complexes with one another: GRM2, IFNA8 [PMID 14734786].
Found in complexes with one another: GRM2, IFNB1 [PMID 14734786].
Found in complexes with one another: GRM2, IFNG [PMID 14734786].
Found in complexes with one another: GRM2, IFNW1 [PMID 14734786].
Found in complexes with one another: GRM2, IGF1 [PMID 14734786].
Found in complexes with one another: GRM2, IGF2 [PMID 14734786].
Found in complexes with one another: GRM2, IHH [PMID 14734786].
Found in complexes with one another: GRM2, IL10 [PMID 14734786].
Found in complexes with one another: GRM2, IL11 [PMID 14734786].
Found in complexes with one another: GRM2, IL12A [PMID 14734786].
Found in complexes with one another: GRM2, IL12B [PMID 14734786].
Found in complexes with one another: GRM2, IL13 [PMID 14734786].
Found in complexes with one another: GRM2, IL15 [PMID 14734786].
Found in complexes with one another: GRM2, IL16 [PMID 14734786].
Found in complexes with one another: GRM2, IL17A [PMID 14734786].
Found in complexes with one another: GRM2, IL18 [PMID 14734786].
Found in complexes with one another: GRM2, IL1A [PMID 14734786].
Found in complexes with one another: GRM2, IL1B [PMID 14734786].
Found in complexes with one another: GRM2, IL3 [PMID 14734786].
Found in complexes with one another: GRM2, IL4 [PMID 14734786].
Found in complexes with one another: GRM2, IL5 [PMID 14734786].
Found in complexes with one another: GRM2, IL6 [PMID 14734786].
Found in complexes with one another: GRM2, IL7 [PMID 14734786].
Found in complexes with one another: GRM2, IL9 [PMID 14734786].
Found in complexes with one another: GRM2, INHA [PMID 14734786].
Found in complexes with one another: GRM2, INHBA [PMID 14734786].
Found in complexes with one another: GRM2, INHBB [PMID 14734786].
Found in complexes with one another: GRM2, INHBC [PMID 14734786].
Found in complexes with one another: GRM2, INHBE [PMID 14734786].
Found in complexes with one another: GRM2, INS [PMID 14734786].
Found in complexes with one another: GRM2, JAG1 [PMID 14734786].
Found in complexes with one another: GRM2, JAG2 [PMID 14734786].
Found in complexes with one another: GRM2, KITLG [PMID 14734786].
Found in complexes with one another: GRM2, KNG1 [PMID 14734786].
Found in complexes with one another: GRM2, LEP [PMID 14734786].
Found in complexes with one another: GRM2, LHB [PMID 14734786].
Found in complexes with one another: GRM2, LIF [PMID 14734786].
Found in complexes with one another: GRM2, LTA [PMID 14734786].
Found in complexes with one another: GRM2, MLN [PMID 14734786].
Found in complexes with one another: GRM2, MSTN [PMID 14734786].
Found in complexes with one another: GRM2, NDP [PMID 14734786].
Found in complexes with one another: GRM2, NGF [PMID 14734786].
Found in complexes with one another: GRM2, NODAL [PMID 14734786].
Found in complexes with one another: GRM2, NPPA [PMID 14734786].
Found in complexes with one another: GRM2, NPY [PMID 14734786].
Found in complexes with one another: GRM2, NRG1 [PMID 14734786].
Found in complexes with one another: GRM2, NRG2 [PMID 14734786].
Found in complexes with one another: GRM2, NRG3 [PMID 14734786].
Found in complexes with one another: GRM2, NRG4 [PMID 14734786].
Found in complexes with one another: GRM2, NTF3 [PMID 14734786].
Found in complexes with one another: GRM2, NTF4 [PMID 14734786].
Found in complexes with one another: GRM2, OXT [PMID 14734786].
Found in complexes with one another: GRM2, PDGFA [PMID 14734786].
Found in complexes with one another: GRM2, PDGFB [PMID 14734786].
Found in complexes with one another: GRM2, POMC [PMID 14734786].
Found in complexes with one another: GRM2, PPY [PMID 14734786].
Found in complexes with one another: GRM2, PRL [PMID 14734786].
Found in complexes with one another: GRM2, PRLH [PMID 14734786].
Found in complexes with one another: GRM2, PYY [PMID 14734786].
Found in complexes with one another: GRM2, SCT [PMID 14734786].